Pathway figure: Proposed mechanism by which losartan through Hsp70 inhibits the epithelial to mesenchymal transition (EMT) induced by angiotensin II in proximal tubule cells derived from SHR
Paper: The renal antioxidative effect of losartan involves heat shock protein 70 in proximal tubule cells. Patricia G. Vallés, et al. Cell Stress Chaperones. 2020 Sep;25(5):753-766. PMC7479660, F4
Possible Homo sapiens genes, matched automatically to the figure's text: CDH1, AR, CDH5, CTNNB1, RHOA, SMAD2, SMAD3

Caption: Proposed mechanism by which losartan through Hsp70 inhibits the epithelial to mesenchymal transition (EMT) induced by angiotensin II in proximal tubule cells derived from SHR. Left panel: schematic illustration showing four key events during tubular epithelial cells to myofibroblast transition. Right panel: throughout the activation of the MAPK cascade and the RhoA/ROCK pathway, angiotensin II regulates EMT markers. The Hps70 chaperone inhibits the signaling pathways that lead to epithelial-mesenchymal transition after losartan AT1 receptor blockage
